iECIAI1_1343: genome-scale metabolic model of Escherichia coli IAI1
A model in the BiGG Models knowledgebase.

The model has 2765 reactions, 1968 metabolites and 1342 genes. Metabolites by compartment: cytosol 1108, periplasm 475, extracellular space 385.
The model file names no subsystems; reactions are grouped by the subsystem or pathway that their identifiers have in BiGG, VMH, KEGG or MetaCyc, so a group may be only a fragment of its pathway.

Subsystems (reactions, genes):
- Extracellular exchange: 384, 0
- Transport, Inner Membrane: 341, 246
- Transport, Outer Membrane Porin: 292, 9
- Glycerophospholipid metabolism: 248, 26
- Cofactor and Prosthetic Group Biosynthesis: 228, 180
- Alternate Carbon Metabolism: 195, 172
- Nucleotide Salvage Pathway: 139, 79
- Cell Envelope Biosynthesis: 132, 49
- Inorganic Ion Transport and Metabolism: 116, 74
- Lipopolysaccharide Biosynthesis / Recycling: 70, 52
- Membrane Lipid Metabolism: 52, 14
- Oxidative Phosphorylation: 49, 91
- Transport, Outer Membrane: 47, 24
- Arginine and proline metabolism: 41, 40
- Murein Recycling: 38, 29
- Purine and Pyrimidine Biosynthesis: 26, 22
- Tyrosine, Tryptophan, and Phenylalanine Metabolism: 23, 24
- tRNA charging: 22, 23
- Glycolysis / Gluconeogenesis: 22, 32
- Threonine and Lysine Metabolism: 19, 19
- Transport: 19, 18
- Valine, leucine, and isoleucine metabolism: 16, 15
- Aromatic Acid Breakdown: 16, 17
- Cysteine Metabolism: 15, 25
- Nitrogen metabolism: 15, 19
- Murein Biosynthesis: 15, 10
- Methionine Metabolism: 14, 13
- Citric Acid Cycle: 14, 21
- Glycine and Serine Metabolism: 14, 14
- Pentose phosphate pathway: 12, 12
- Pyruvate metabolism: 11, 37
- Histidine metabolism: 11, 9
- Alanine and Aspartate Metabolism: 10, 13
- Reactions with no subsystem: 9, 16
- Folate Metabolism: 9, 10
- 4 hydroxyphenylacetate catabolism: 9, 8
- Anaplerotic Reactions: 8, 10
- Methylglyoxal Metabolism: 8, 7
- Intracellular demand: 7, 0
- Glutamate metabolism: 6, 10
- Glyoxylate Metabolism: 4, 4
- Biomass and maintenance functions: 4, 2
- Alternate Carbon source: 4, 6
- Lysine metabolism: 3, 3
- penicillin breakdown: 3, 5
- ROS Detoxification: 2, 4
- Alternate Carbon: 2, 1
- Tyrosine metabolism: 2, 2
- Butanoate metabolism: 1, 2
- Glycine, serine and threonine metabolism: 1, 1
- Alternate Carbon and Nitrogen source, Amines and Polyamines Metabolism: 1, 1
- Other Amino Acid Metabolism: 1, 1
- Raffinose Metabolism: 1, 1
- Cofactor and Prosthetic Group Metabolism: 1, 4
- Tryptophan metabolism: 1, 1
- Sulfite metabolism: 1, 1
- Iron uptake and metabolism: 1, 3
- Glutathione metabolism: 1, 1
- Selenoamino acid metabolism: 1, 1
- superoxide radicals degradation: 1, 1
- Nucleotides and nucleic acids: 1, 0
- Translation: 1, 1
- Benzoate degradation: 1, 1
- Valine, leucine and isoleucine degradation: 1, 1
- Central Metabolism: 1, 2
- Phenylalanine metabolism: 1, 5
- Lipopolysaccharide biosynthesis: 1, 2

Biomass reaction E. coli biomass objective function (iJO1366) - WT - with 53.95 GAM estimate: 0.000223 10-Formyltetrahydrofolate [cytosol] + 0.000223 2-Demethylmenaquinol 8 [cytosol] + 2.5e-05 [2Fe-2S] iron-sulfur cluster [cytosol] + 0.000248 [4Fe-4S] iron-sulfur cluster [cytosol] + 0.000223 5-Methyltetrahydrofolate [cytosol] + 0.000279 Acetyl-CoA [cytosol] + 0.000223 Adenosylcobalamin [cytosol] + 0.499149 L-Alanine [cytosol] + 0.000223 S-Adenosyl-L-methionine [cytosol] + 0.28742 L-Arginine [cytosol] + 0.234232 L-Asparagine [cytosol] + 0.234232 L-Aspartate [cytosol] + 54.12 ATP C10H12N5O13P3 [cytosol] + 0.000116 Bis-molybdopterin guanine dinucleotide [cytosol] + 2e-06 Biotin [cytosol] + 0.004952 Calcium [cytosol] + 0.000223 Chorismate [cytosol] + 0.004952 Chloride [cytosol] + 0.002944 Cardiolipin (tetrahexadecanoyl, n-C16:0) [periplasm] + 0.00229 Cardiolipin (tetrahexadec-9-enoyl, n-C16:1) [periplasm] + 0.00118 Cardiolipin (tetraoctadec-11-enoyl, n-C18:1) [periplasm] + 0.000168 Coenzyme A [cytosol] + 2.4e-05 Co2+ [cytosol] + 0.008151 Core oligosaccharide lipid A [extracellular space] + 0.129799 CTP C9H12N3O14P3 [cytosol] + 0.000674 Copper [cytosol] + 0.088988 L-Cysteine [cytosol] + 0.024805 DATP C10H12N5O12P3 [cytosol] + 0.025612 DCTP C9H12N3O13P3 [cytosol] + 0.025612 DGTP C10H12N5O13P3 [cytosol] + 0.024805 DTTP C10H13N2O14P3 [cytosol] + 0.000223 Enterochelin [cytosol] + 0.000223 Flavin adenine dinucleotide oxidized [cytosol] + 0.006388 Fe2+ [cytosol] + 0.007428 Iron (Fe3+) [cytosol] + 0.255712 L-Glutamine [cytosol] + 0.255712 L-Glutamate [cytosol] + 0.595297 Glycine [cytosol] + 0.154187 Glycogen C6H10O5 [cytosol] + 0.000223 Reduced glutathione [cytosol] + 0.209121 GTP C10H12N5O14P3 [cytosol] + 48.7529 H2O [cytosol] + 0.000223 Heme O C49H56FeN4O5 [cytosol] + 0.092056 L-Histidine [cytosol] + 0.282306 L-Isoleucine [cytosol] + 0.18569 Potassium [cytosol] + 0.437778 L-Leucine [cytosol] + 3e-06 Lipoate (protein bound) [cytosol] + 0.333448 L-Lysine [cytosol] + 3.1e-05 Malonyl CoA C24H33N7O19P3S [cytosol] + 0.149336 L-Methionine [cytosol] + 0.008253 Magnesium [cytosol] + 0.000223 5,10-Methylenetetrahydrofolate [cytosol] + 0.000658 Manganese [cytosol] + 7e-06 Molybdate [cytosol] + 7e-06 Molybdopterin cytosine dinucleotide [cytosol] + 7e-06 Molybdopterin guanine dinucleotide [cytosol] + 0.000223 Menaquinol 8 [cytosol] + 0.001345 Two linked disacharide tripeptide murein units (uncrosslinked, middle of chain) [periplasm] + 0.000605 Two disacharide linked murein units, tripeptide crosslinked tetrapeptide (A2pm->D-ala) (middle of chain) [periplasm] + 0.005381 Two linked disacharide tetrapeptide murein units (uncrosslinked, middle of chain) [periplasm] + 0.005448 Two disacharide linked murein units, tetrapeptide corsslinked tetrapeptide (A2pm->D-ala) (middle of chain) [periplasm] + 0.000673 Three disacharide linked murein units (tetrapeptide crosslinked tetrapeptide (A2pm->D-ala) & tetrapeptide corsslinked tetrapeptide (A2pm->D-ala)) (middle of chain) [periplasm] + 0.001787 Nicotinamide adenine dinucleotide [cytosol] + 4.5e-05 Nicotinamide adenine dinucleotide - reduced [cytosol] + 0.000112 Nicotinamide adenine dinucleotide phosphate [cytosol] + 0.000335 Nicotinamide adenine dinucleotide phosphate - reduced [cytosol] + 0.012379 Ammonium [cytosol] + 0.000307 Nickel [cytosol] + 0.012366 Phosphatidylethanolamine (dihexadecanoyl, n-C16:0) [cytosol] + 0.031798 Phosphatidylethanolamine (dihexadecanoyl, n-C16:0) [periplasm] + 0.009618 Phosphatidylethanolamine (dihexadec-9enoyl, n-C16:1) [cytosol] + 0.024732 Phosphatidylethanolamine (dihexadec-9enoyl, n-C16:1) [periplasm] + 0.004957 Phosphatidylethanolamine (dioctadec-11-enoyl, n-C18:1) [cytosol] + 0.012747 Phosphatidylethanolamine (dioctadec-11-enoyl, n-C18:1) [periplasm] + 0.005707 Phosphatidylglycerol (dihexadecanoyl, n-C16:0) [cytosol] + 0.004892 Phosphatidylglycerol (dihexadecanoyl, n-C16:0) [periplasm] + 0.004439 Phosphatidylglycerol (dihexadec-9-enoyl, n-C16:1) [cytosol] + 0.003805 Phosphatidylglycerol (dihexadec-9-enoyl, n-C16:1) [periplasm] + 0.002288 Phosphatidylglycerol (dioctadec-11-enoyl, n-C18:1) [cytosol] + 0.001961 Phosphatidylglycerol (dioctadec-11-enoyl, n-C18:1) [periplasm] + 0.180021 L-Phenylalanine [cytosol] + 0.000223 Protoheme C34H30FeN4O4 [cytosol] + 0.214798 L-Proline [cytosol] + 0.03327 Putrescine [cytosol] + 0.000223 Pyridoxal 5'-phosphate [cytosol] + 0.000223 Ubiquinol-8 [cytosol] + 0.000223 Riboflavin C17H20N4O6 [cytosol] + 0.209684 L-Serine [cytosol] + 0.000223 Siroheme C42H36FeN4O16 [cytosol] + 0.004126 Sulfate [cytosol] + 0.006744 Spermidine [cytosol] + 9.8e-05 Succinyl-CoA [cytosol] + 0.000223 5,6,7,8-Tetrahydrofolate [cytosol] + 0.000223 Thiamine diphosphate [cytosol] + 0.246506 L-Threonine [cytosol] + 0.055234 L-Tryptophan [cytosol] + 0.133993 L-Tyrosine [cytosol] + 5.5e-05 Undecaprenyl diphosphate [cytosol] + 0.140101 UTP C9H11N2O15P3 [cytosol] + 0.411184 L-Valine [cytosol] + 0.000324 Zinc [cytosol] => 53.95 ADP C10H12N5O10P2 [cytosol] + 53.95 H+ [cytosol] + 53.9459 Phosphate [cytosol] + 0.749831 Diphosphate [cytosol]

Biomass reaction E. coli biomass objective function (iJO1366) - core - with 53.95 GAM estimate: 0.000223 10-Formyltetrahydrofolate [cytosol] + 2.6e-05 [2Fe-2S] iron-sulfur cluster [cytosol] + 0.000223 2-Octaprenyl-6-hydroxyphenol [cytosol] + 0.00026 [4Fe-4S] iron-sulfur cluster [cytosol] + 0.513689 L-Alanine [cytosol] + 0.000223 S-Adenosyl-L-methionine [cytosol] + 0.295792 L-Arginine [cytosol] + 0.241055 L-Asparagine [cytosol] + 0.241055 L-Aspartate [cytosol] + 54.1248 ATP C10H12N5O13P3 [cytosol] + 0.000122 Bis-molybdopterin guanine dinucleotide [cytosol] + 2e-06 Biotin [cytosol] + 0.005205 Calcium [cytosol] + 0.005205 Chloride [cytosol] + 0.000576 Coenzyme A [cytosol] + 2.5e-05 Co2+ [cytosol] + 0.133508 CTP C9H12N3O14P3 [cytosol] + 0.000709 Copper [cytosol] + 0.09158 L-Cysteine [cytosol] + 0.026166 DATP C10H12N5O12P3 [cytosol] + 0.027017 DCTP C9H12N3O13P3 [cytosol] + 0.027017 DGTP C10H12N5O13P3 [cytosol] + 0.026166 DTTP C10H13N2O14P3 [cytosol] + 0.000223 Flavin adenine dinucleotide oxidized [cytosol] + 0.006715 Fe2+ [cytosol] + 0.007808 Iron (Fe3+) [cytosol] + 0.26316 L-Glutamine [cytosol] + 0.26316 L-Glutamate [cytosol] + 0.612638 Glycine [cytosol] + 0.215096 GTP C10H12N5O14P3 [cytosol] + 48.6015 H2O [cytosol] + 0.094738 L-Histidine [cytosol] + 0.290529 L-Isoleucine [cytosol] + 0.195193 Potassium [cytosol] + 0.019456 KDO(2)-lipid IV(A) [extracellular space] + 0.450531 L-Leucine [cytosol] + 0.343161 L-Lysine [cytosol] + 0.153686 L-Methionine [cytosol] + 0.008675 Magnesium [cytosol] + 0.000223 5,10-Methylenetetrahydrofolate [cytosol] + 0.000691 Manganese [cytosol] + 7e-06 Molybdate [cytosol] + 0.013894 Two disacharide linked murein units, pentapeptide crosslinked tetrapeptide (A2pm->D-ala) (middle of chain) [periplasm] + 0.001831 Nicotinamide adenine dinucleotide [cytosol] + 0.000447 Nicotinamide adenine dinucleotide phosphate [cytosol] + 0.013013 Ammonium [cytosol] + 0.000323 Nickel [cytosol] + 0.017868 Phosphatidylethanolamine (dihexadecanoyl, n-C16:0) [cytosol] + 0.045946 Phosphatidylethanolamine (dihexadecanoyl, n-C16:0) [periplasm] + 0.054154 Phosphatidylethanolamine (dihexadec-9enoyl, n-C16:1) [cytosol] + 0.02106 Phosphatidylethanolamine (dihexadec-9enoyl, n-C16:1) [periplasm] + 0.185265 L-Phenylalanine [cytosol] + 0.000223 Protoheme C34H30FeN4O4 [cytosol] + 0.221055 L-Proline [cytosol] + 0.000223 Pyridoxal 5'-phosphate [cytosol] + 0.000223 Riboflavin C17H20N4O6 [cytosol] + 0.215792 L-Serine [cytosol] + 0.000223 Siroheme C42H36FeN4O16 [cytosol] + 0.004338 Sulfate [cytosol] + 0.000223 5,6,7,8-Tetrahydrofolate [cytosol] + 0.000223 Thiamine diphosphate [cytosol] + 0.253687 L-Threonine [cytosol] + 0.056843 L-Tryptophan [cytosol] + 0.137896 L-Tyrosine [cytosol] + 5.5e-05 Undecaprenyl diphosphate [cytosol] + 0.144104 UTP C9H11N2O15P3 [cytosol] + 0.423162 L-Valine [cytosol] + 0.000341 Zinc [cytosol] => 53.95 ADP C10H12N5O10P2 [cytosol] + 53.95 H+ [cytosol] + 53.9457 Phosphate [cytosol] + 0.773903 Diphosphate [cytosol]